olodaterol
Type: chemical
Organism: Homo sapiens
Identifier: CHEBI:82700

Targets:
1. olodaterol (chemical) up-regulates the activity of ADRB2 by chemical activation. PMID 20371707